Organism: Homo sapiens
Source: HPA subcellular, main location

Members (16):
AARD, CTDNEP1, FAF2, GIMAP2, HBQ1, HILPDA, HMBS, HSD17B11, HSD3B7, LRP3, NCLN, PLIN2, PLIN3, PNPLA2, RDH10, TMT1A

Category: Lipid droplets